Reaction class: C1b-C6a:*-O6a:C1y+O1a-C1y+O6a
KEGG reaction class RC00291 (atom-type changes at the reaction centre, the different atoms and the matched atoms)

Substrate-product pairs
UDP-glucose / UDP-glucuronate
UDP-N-acetyl-alpha-D-glucosamine / UDP-N-acetyl-2-amino-2-deoxy-D-glucuronate
UDP-alpha-D-galactose / UDP-D-galacturonate
GDP-mannose / GDP-D-mannuronate
UDP-N-acetyl-D-galactosamine / UDP-N-acetyl-D-galactosaminuronic acid
Adenosine / 9-Riburonosyladenine
Inosine / 9-Riburonosylhypoxanthine
dTDP-glucose / dTDP-D-glucuronate
UDP-N-acetyl-D-mannosamine / UDP-N-acetyl-D-mannosaminouronate
dTDP-galactose / dTDP-D-galacturonate

Reactions
UDP-glucose + H2O + 2 NAD+ <=> UDP-glucuronate + 2 NADH + 2 H+ (R00286)
UDP-N-acetyl-alpha-D-glucosamine + 2 NAD+ + H2O <=> UDP-N-acetyl-2-amino-2-deoxy-D-glucuronate + 2 NADH + 2 H+ (R00421)
UDP-alpha-D-galactose + 2 NAD+ + H2O <=> UDP-D-galacturonate + 2 NADH + 2 H+ (R00501)
GDP-mannose + H2O + 2 NAD+ <=> GDP-D-mannuronate + 2 NADH + 2 H+ (R00880)
dTDP-glucose + 2 NADP+ + H2O <=> dTDP-D-glucuronate + 2 NADPH + 2 H+ (R02983)
UDP-N-acetyl-D-mannosamine + 2 NAD+ + H2O <=> UDP-N-acetyl-D-mannosaminouronate + 2 NADH + 2 H+ (R03317)
dTDP-galactose + H2O + 2 NAD+ <=> dTDP-D-galacturonate + 2 NADH + 2 H+ (R03826)
Adenosine + 2 Oxygen + H2O <=> 9-Riburonosyladenine + 2 Hydrogen peroxide (R05695)
Inosine + Oxygen <=> 9-Riburonosylhypoxanthine + H2O (R05821)
UDP-N-acetyl-D-galactosamine + 2 NAD+ + H2O <=> UDP-N-acetyl-D-galactosaminuronic acid + 2 NADH + 2 H+ (R06894)
dTDP-galactose + 2 NADP+ + H2O <=> dTDP-D-galacturonate + 2 NADPH + 2 H+ (R07150)
dTDP-glucose + 2 NAD+ + H2O <=> dTDP-D-glucuronate + 2 NADH + 2 H+ (R11471)

Pathways
Pentose and glucuronate interconversions (rn00040)
Fructose and mannose metabolism (rn00051)
Ascorbate and aldarate metabolism (rn00053)
Amino sugar and nucleotide sugar metabolism (rn00520)
Polyketide sugar unit biosynthesis (rn00523)
Biosynthesis of various nucleotide sugars (rn00541)
Metabolic pathways (rn01100)
Biosynthesis of secondary metabolites (rn01110)
Microbial metabolism in diverse environments (rn01120)
Biosynthesis of cofactors (rn01240)
Biosynthesis of nucleotide sugars (rn01250)

Orthologs
UDPglucose 6-dehydrogenase [EC:1.1.1.22] (K00012)
GDP-mannose 6-dehydrogenase [EC:1.1.1.132] (K00066)
UDP-N-acetyl-D-mannosaminuronic acid dehydrogenase [EC:1.1.1.336] (K02472)
UDP-N-acetyl-D-glucosamine/UDP-N-acetyl-D-galactosamine dehydrogenase [EC:1.1.1.136 1.1.1.-] (K02474)
UDP-N-acetyl-D-glucosamine dehydrogenase [EC:1.1.1.136] (K13015)
dTDP-alpha-D-glucose dehydrogenase [EC:1.1.1.-] (K21331)
UDP-N-acetylglucosamine 6-dehydrogenase [EC:1.1.1.136] (K22926)
